Non-Vesicular Exchange of Lipids at Membrane Contact Sites: Of Shuttles, Tunnels and, Funnels
Mechanisms of Non-Vesicular Exchange of Lipids at Membrane Contact Sites: Of Shuttles, Tunnels and, Funnels. Pascal F. Egea. Front Cell Dev Biol. 2021;9:784367. PMC8667587, F2

Phospholipid biosynthesis is shared between the endoplasmic reticulum and the mitochondrion. Simplified pathway for the biosynthesis of the major classes of glycerophospholipids in yeast. PA, phosphatidic acid; PE, phosphatidyl ethanolamine; PS, phosphatidyl serine; PC, phosphatidyl choline; PG, phosphatidyl glycerol; PGP, phosphatidyl glycerol phosphate; PI, phosphatidyl inositol; CL, cardiolipin. CDP-DAG, CDP diacylglycerol. DAG and its “activated” form CDP-DAG are some of the main building blocks providing the lipidic backbone of the PLs subsequently synthetized. Two pathways contribute of PL biosynthesis in yeast: the CDP-DAG pathway to generate PA and then PS subsequently transformed into PE then PC and the Kennedy pathway using DAG and ethanolamine or choline to directly generate PE or PC. Dotted arrows indicate PL transfer between membranes within the mitochondrion or between ER and mitochondrion; continuous arrows indicate biosynthetic reactions. A red asterisk indicates that depending on the carbon source, decarboxylation of PS into PE can be observed in the ER membrane. Some of the lipid exchange proteins or membrane tethering complexes (i.e., Ups1/Mdm35 and ERMES) shown to be involved in specific transfer/exchange are indicated.
